Organism: Mus musculus

Ligands in cell-cell communication lists:
- Adgrg1 (Adhesion G protein-coupled receptor G1): listed by ConnectomeDB2025; most lists have ligand and receptor the other way round; inferred from the human pair; PMID 16757564

Receptor: Tgm2
Protein name: Protein-glutamine gamma-glutamyltransferase 2